Slc6a11
Organism: Mus musculus
Protein name: Sodium- and chloride-dependent GABA transporter 3

Ligands in cell-cell communication lists:
1. gamma-Aminobutyric acid: listed by MEBOCOST; metabolite transporter